Relations of Homo sapiens FUT2 in Comparative Toxicogenomics Database, through Pathway Commons
Pathway Commons computed the links between genes from records about chemicals. Many just mean that two genes share a chemical or a treatment in the cited papers.

FUT2 changes the state of GUCY1A1 [PMID 18776911, 22171090]; GUCY1B1 [PMID 18776911, 22171090]; IL1B [PMID 18776911, 30116142]; MMACHC [PMID 18776911, 19700356]; MTR [PMID 17477549, 18776911]; TCN2 [PMID 14632784, 18776911]; TNF [PMID 18776911, 30116142].
FUT2 controls production of cyanocob(III)alamin [PMID 18776911].
FUT2 has its state changed by CXCL8 [PMID 25435355, 28238931]; HSPA1A [PMID 25435355, 31730894].
FUT2 is affected by 2,3,7,8-tetrachlorodibenzodioxine [PMID 16704738]; CGP 52608 [PMID 28238834]; Ganoderic acid A [PMID 29852127]; benzo[a]pyrene [PMID 25435355, 27901495]; nickel atom [PMID 25583101].
FUT2 is in a complex with RORA.